# IL6ST+OSMR
Organism: Homo sapiens

Ligands in cell-cell communication lists:
1. OSM (Oncostatin-M): listed by CellChatDB (via LIANA), CellPhoneDB (via LIANA), Cellinker (via LIANA), ICELLNET (via LIANA), LIANA consensus, OmniPath ligrecextra; stimulation; PMID 25054142, 8999038, 9143707, 16051226, 10854424, 10997905